Curated chemical-gene interactions, Comparative Toxicogenomics Database (part 15 of 27)
Organism: Mus musculus

- [the compound deficiency co-treated with Choline deficiency co-treated with Folic Acid deficiency] results in increased expression of MIR669F mRNA (PMID 20548288)
- [the compound deficiency co-treated with Choline deficiency co-treated with Folic Acid deficiency] results in increased expression of MIR674 mRNA (PMID 20548288)
- [the compound deficiency co-treated with Choline deficiency co-treated with Folic Acid deficiency] results in decreased expression of MIR676 mRNA (PMID 20548288)
- [the compound deficiency co-treated with Choline deficiency co-treated with Folic Acid deficiency] results in increased expression of MIR708 mRNA (PMID 20548288)
- [the compound deficiency co-treated with Choline deficiency co-treated with Folic Acid deficiency] results in increased expression of MIR714 mRNA (PMID 20548288)
- [the compound deficiency co-treated with Choline deficiency co-treated with Folic Acid deficiency] results in increased expression of MIR762 mRNA (PMID 20548288)
- [the compound deficiency co-treated with Choline deficiency co-treated with Folic Acid deficiency] results in decreased expression of MIR802 mRNA (PMID 20548288)
- [the compound deficiency co-treated with Choline deficiency co-treated with Folic Acid deficiency] results in decreased expression of MIR872 mRNA (PMID 20548288)
- [the compound deficiency co-treated with Choline deficiency co-treated with Folic Acid deficiency] results in decreased expression of MIR92B mRNA (PMID 20548288)
- [the compound deficiency co-treated with Choline deficiency co-treated with Folic Acid deficiency] results in decreased expression of MIR99A mRNA (PMID 20548288)
- [the compound co-treated with Choline co-treated with Folic Acid co-treated with Betaine co-treated with Vitamin B 12 co-treated with Zinc co-treated with Phenobarbital] results in increased expression of MKI67 mRNA (PMID 33549593)
- [the compound deficiency co-treated with Choline deficiency co-treated with Folic Acid deficiency] results in increased expression of MKI67 mRNA (PMID 20938992)
- [the compound deficiency co-treated with Choline deficiency co-treated with Folic Acid deficiency] results in increased expression of MKNK1 mRNA (PMID 20938992)
- [the compound deficiency co-treated with Choline deficiency co-treated with Folic Acid deficiency] results in increased methylation of MKX gene (PMID 20938992)
- [the compound deficiency co-treated with Choline deficiency co-treated with Folic Acid deficiency] results in decreased methylation of MLF2 gene (PMID 20938992)
- [the compound deficiency co-treated with Choline deficiency co-treated with Folic Acid deficiency] results in increased expression of MLLT3 mRNA (PMID 20938992)
- [the compound deficiency co-treated with Choline deficiency co-treated with Folic Acid deficiency] results in increased methylation of MLLT6 gene (PMID 20938992)
- [the compound deficiency co-treated with Choline deficiency co-treated with Folic Acid deficiency] results in increased expression of MLPH mRNA (PMID 20938992)
- [the compound deficiency co-treated with Choline deficiency co-treated with Folic Acid deficiency] results in decreased expression of MLXIPL mRNA (PMID 22872676)
- [the compound deficiency co-treated with Choline deficiency co-treated with Folic Acid deficiency] results in decreased methylation of MMGT1 gene (PMID 20938992)
- [the compound deficiency co-treated with Choline deficiency co-treated with Folic Acid deficiency] results in increased expression of MMP12 mRNA (PMID 20938992)
- [the compound deficiency co-treated with Choline deficiency co-treated with Folic Acid deficiency] results in increased expression of MMP13 mRNA (PMID 20938992)
- [the compound deficiency co-treated with Choline deficiency co-treated with Folic Acid deficiency] results in decreased methylation of MMP17 gene (PMID 20938992)
- alisol A 24-acetate inhibits the reaction [[the compound deficiency co-treated with Choline deficiency] results in increased expression of MMP2 mRNA] (PMID 27773935)
- Chenodeoxycholic Acid inhibits the reaction [[the compound deficiency co-treated with Choline deficiency] results in increased expression of MMP2 mRNA] (PMID 27773935)
- [the compound deficiency co-treated with Choline deficiency co-treated with Folic Acid deficiency] results in increased expression of MMP2 mRNA (PMID 20548288, 20938992)
- [the compound deficiency co-treated with Choline deficiency] results in increased expression of MMP2 mRNA (PMID 27773935)
- [the compound deficiency co-treated with Choline deficiency co-treated with Folic Acid deficiency] results in increased expression of MMP23 mRNA (PMID 20938992)
- [the compound deficiency co-treated with Choline deficiency co-treated with Folic Acid deficiency] results in increased expression of MMP24 mRNA (PMID 20938992)
- [the compound deficiency co-treated with Choline deficiency co-treated with Folic Acid deficiency] results in increased expression of MMP3 mRNA (PMID 20548288, 20938992)
- [Choline deficiency co-treated with Folic Acid deficiency co-treated with the compound deficiency] results in increased expression of MMP7 mRNA (PMID 29127188)
- [the compound deficiency co-treated with Choline deficiency co-treated with Folic Acid deficiency] results in increased expression of MMP8 mRNA (PMID 20938992)
- 3,4,5,3',4'-pentachlorobiphenyl promotes the reaction [[the compound deficiency co-treated with Choline deficiency] results in increased expression of MMP9 protein] (PMID 28973532)
- [the compound deficiency co-treated with Choline deficiency co-treated with Dietary Fats] promotes the reaction [cyanoginosin LR results in increased expression of MMP9 protein] (PMID 34416350)
- [the compound deficiency co-treated with Choline deficiency] results in increased expression of MMP9 mRNA (PMID 22915297)
- [the compound deficiency co-treated with Choline deficiency] results in increased expression of MMP9 protein (PMID 28973532)
- NLRP3 protein affects the reaction [[the compound deficiency co-treated with Choline deficiency co-treated with Dietary Fats] promotes the reaction [cyanoginosin LR results in increased expression of MMP9 protein]] (PMID 34416350)
- Quercetin inhibits the reaction [[the compound deficiency co-treated with Choline deficiency] results in increased expression of MMP9 mRNA] (PMID 22915297)
- [the compound deficiency co-treated with Choline deficiency co-treated with Folic Acid deficiency] results in increased methylation of MND1 gene (PMID 20938992)
- [the compound deficiency co-treated with Choline deficiency co-treated with Folic Acid deficiency] results in increased expression of MNS1 mRNA (PMID 20938992)
- [the compound deficiency co-treated with Choline deficiency co-treated with Folic Acid deficiency] results in decreased methylation of MOB4 gene (PMID 20938992)
- [the compound deficiency co-treated with Choline deficiency co-treated with Folic Acid deficiency] results in decreased expression of MOCS1 mRNA (PMID 20938992)
- [3,4,5,3',4'-pentachlorobiphenyl co-treated with the compound deficiency co-treated with Choline deficiency] results in decreased expression of MOGAT1 mRNA (PMID 28973532)
- [Choline deficiency co-treated with Folic Acid deficiency co-treated with the compound deficiency] results in decreased expression of MOGAT1 mRNA (PMID 29127188)
- [the compound deficiency co-treated with Choline deficiency] results in decreased expression of MOGAT1 mRNA (PMID 28973532)
- [the compound deficiency co-treated with Choline deficiency co-treated with Folic Acid deficiency] results in increased expression of MOGAT2 mRNA (PMID 20938992)
- [the compound deficiency co-treated with Choline deficiency co-treated with Folic Acid deficiency] results in decreased methylation of and results in increased expression of MOK (PMID 20938992)
- [the compound deficiency co-treated with Choline deficiency co-treated with Folic Acid deficiency] results in decreased methylation of MOK gene (PMID 20938992)
- [the compound deficiency co-treated with Choline deficiency co-treated with Folic Acid deficiency] results in increased expression of MOK mRNA (PMID 20938992)
- [the compound deficiency co-treated with Choline deficiency co-treated with Folic Acid deficiency] results in increased expression of MORC4 mRNA (PMID 20938992)
- [the compound deficiency co-treated with Choline deficiency co-treated with Folic Acid deficiency] results in decreased methylation of MORF4L1 gene (PMID 20938992)
- [the compound deficiency co-treated with Choline deficiency co-treated with Folic Acid deficiency] results in decreased expression of MOSPD3 mRNA (PMID 20938992)
- [the compound deficiency co-treated with Choline deficiency co-treated with Folic Acid deficiency] results in decreased methylation of MPC2 gene (PMID 20938992)
- [the compound deficiency co-treated with Choline deficiency co-treated with Folic Acid deficiency] results in decreased methylation of MPDZ gene (PMID 20938992)
- [the compound deficiency co-treated with Choline deficiency co-treated with Folic Acid deficiency] results in increased expression of MPHOSPH6 mRNA (PMID 20938992)
- [the compound deficiency co-treated with Choline deficiency co-treated with Folic Acid deficiency] results in increased methylation of MPP2 gene (PMID 20938992)
- [the compound deficiency co-treated with Choline deficiency co-treated with Folic Acid deficiency] results in decreased methylation of MPP7 gene (PMID 20938992)
- [the compound deficiency co-treated with Choline deficiency co-treated with Folic Acid deficiency] results in decreased methylation of and results in increased expression of MPPE1 (PMID 20938992)
- [the compound deficiency co-treated with Choline deficiency co-treated with Folic Acid deficiency] results in decreased methylation of MPPE1 gene (PMID 20938992)
- [the compound deficiency co-treated with Choline deficiency co-treated with Folic Acid deficiency] results in decreased expression of MPST mRNA (PMID 20938992)
- [the compound deficiency co-treated with Choline deficiency co-treated with Folic Acid deficiency] results in increased expression of MPZL1 mRNA (PMID 20938992)
- [Smoke co-treated with the compound deficiency co-treated with Choline deficiency co-treated with Dietary Fats] results in increased expression of MRC1 mRNA (PMID 31678261)
- [the compound deficiency co-treated with Choline deficiency co-treated with Folic Acid deficiency] results in decreased methylation of MRE11A gene (PMID 20938992)
- [the compound deficiency co-treated with Choline deficiency co-treated with Folic Acid deficiency] results in decreased methylation of MREG gene (PMID 20938992)
- [the compound deficiency co-treated with Choline deficiency co-treated with Folic Acid deficiency] results in decreased methylation of MRM2 gene (PMID 20938992)
- [the compound deficiency co-treated with Choline deficiency co-treated with Folic Acid deficiency] results in decreased methylation of MRM3 gene (PMID 20938992)
- [the compound deficiency co-treated with Choline deficiency co-treated with Folic Acid deficiency] results in increased methylation of MRPL17 gene (PMID 20938992)
- [the compound deficiency co-treated with Choline deficiency co-treated with Folic Acid deficiency] results in decreased methylation of MRPL33 gene (PMID 20938992)
- [the compound deficiency co-treated with Choline deficiency co-treated with Folic Acid deficiency] results in increased expression of MRPL38 mRNA (PMID 20938992)
- [the compound deficiency co-treated with Choline deficiency co-treated with Folic Acid deficiency] results in increased methylation of MRPL53 gene (PMID 20938992)
- [the compound deficiency co-treated with Choline deficiency co-treated with Folic Acid deficiency] results in decreased methylation of MRPL57 gene (PMID 20938992)
- [the compound deficiency co-treated with Choline deficiency co-treated with Folic Acid deficiency] results in increased methylation of MRPL58 gene (PMID 20938992)
- [the compound deficiency co-treated with Choline deficiency co-treated with Folic Acid deficiency] results in decreased methylation of MRPS18A gene (PMID 20938992)
- [the compound deficiency co-treated with Choline deficiency co-treated with Folic Acid deficiency] results in decreased methylation of MRPS24 gene (PMID 20938992)
- [the compound deficiency co-treated with Choline deficiency co-treated with Folic Acid deficiency] results in increased methylation of MRPS26 gene (PMID 20938992)
- [the compound deficiency co-treated with Choline deficiency co-treated with Folic Acid deficiency] results in decreased methylation of MRPS6 gene (PMID 20938992)
- [the compound deficiency co-treated with Choline deficiency co-treated with Folic Acid deficiency] results in decreased methylation of MRPS9 gene (PMID 20938992)
- [the compound deficiency co-treated with Choline deficiency co-treated with Folic Acid deficiency] results in increased expression of MS4A4D mRNA (PMID 20938992)
- [the compound deficiency co-treated with Choline deficiency co-treated with Folic Acid deficiency] results in increased expression of MS4A6B mRNA (PMID 20938992)
- [the compound deficiency co-treated with Choline deficiency co-treated with Folic Acid deficiency] results in increased expression of MS4A6C mRNA (PMID 20938992)
- [the compound deficiency co-treated with Choline deficiency co-treated with Folic Acid deficiency] results in increased expression of MS4A6D mRNA (PMID 20938992)
- [the compound deficiency co-treated with Choline deficiency co-treated with Folic Acid deficiency] results in increased expression of MS4A7 mRNA (PMID 20938992)
- [the compound deficiency co-treated with Choline deficiency co-treated with Folic Acid deficiency] results in decreased methylation of MSI1 gene (PMID 20938992)
- [Choline deficiency co-treated with Folic Acid deficiency co-treated with the compound deficiency] results in increased expression of MSLN mRNA (PMID 29127188)
- [the compound deficiency co-treated with Choline deficiency co-treated with Folic Acid deficiency] results in decreased methylation of MSMO1 gene (PMID 20938992)
- [the compound deficiency co-treated with Choline deficiency co-treated with Folic Acid deficiency] results in increased expression of MSN mRNA (PMID 20938992)
- [the compound deficiency co-treated with Choline deficiency co-treated with Folic Acid deficiency] results in increased expression of MSR1 mRNA (PMID 20938992)
- [the compound deficiency co-treated with Choline deficiency co-treated with Folic Acid deficiency] results in increased methylation of MSX1 gene (PMID 20938992)
- [the compound deficiency co-treated with Choline deficiency co-treated with Folic Acid deficiency] results in decreased methylation of MSX3 gene (PMID 20938992)
- [the compound deficiency co-treated with Choline deficiency co-treated with Folic Acid deficiency] results in increased expression of MT1 mRNA (PMID 20938992)
- [the compound deficiency co-treated with Choline deficiency co-treated with Folic Acid deficiency] results in increased expression of MT2 mRNA (PMID 20938992)
- [the compound deficiency co-treated with Choline deficiency co-treated with Folic Acid deficiency] results in decreased methylation of MTAP gene (PMID 20938992)
- [the compound deficiency co-treated with Choline deficiency co-treated with Folic Acid deficiency] results in decreased methylation of MTCH1 gene (PMID 20938992)
- [the compound deficiency co-treated with Choline deficiency co-treated with Folic Acid deficiency] results in decreased expression of MTHFD1 mRNA (PMID 20938992)
- [the compound deficiency co-treated with Choline deficiency co-treated with Folic Acid deficiency] results in increased expression of MTHFD1L mRNA (PMID 20938992)
- [the compound deficiency co-treated with Choline deficiency co-treated with Folic Acid deficiency] results in increased methylation of MTHFD1L gene (PMID 20938992)
- [the compound deficiency co-treated with Choline deficiency co-treated with Folic Acid deficiency] results in increased expression of MTHFD2 mRNA (PMID 20938992)
- [Choline deficiency co-treated with Folic Acid deficiency co-treated with the compound deficiency] results in increased expression of MTHFR mRNA (PMID 29127188)
- [the compound deficiency co-treated with Choline deficiency co-treated with Folic Acid deficiency] results in increased expression of MTHFR mRNA (PMID 20938992)
- [the compound deficiency co-treated with Choline deficiency co-treated with Folic Acid deficiency] results in increased expression of MTHFSD mRNA (PMID 20938992)
- [the compound deficiency co-treated with Choline deficiency co-treated with Folic Acid deficiency] results in increased expression of MTMR11 mRNA (PMID 20938992)
- [the compound deficiency co-treated with Choline deficiency co-treated with Folic Acid deficiency] results in decreased expression of MTMR4 mRNA (PMID 20938992)
- [the compound deficiency co-treated with Choline deficiency co-treated with Folic Acid deficiency] results in increased methylation of MTMR4 gene (PMID 20938992)
- [the compound deficiency co-treated with Choline deficiency co-treated with Folic Acid deficiency] results in increased methylation of MTMR6 gene (PMID 20938992)
- [the compound deficiency co-treated with Choline deficiency co-treated with Folic Acid deficiency] results in increased methylation of MTMR7 gene (PMID 20938992)
- MTRR protein affects the abundance of the compound (PMID 17369066)
- [3,4,5,3',4'-pentachlorobiphenyl co-treated with the compound deficiency co-treated with Choline deficiency] results in decreased expression of MTTP mRNA (PMID 28973532)
- [Choline deficiency co-treated with the compound deficiency] results in decreased expression of MTTP mRNA (PMID 25178843)
- [the compound deficiency co-treated with Choline deficiency co-treated with Folic Acid deficiency] results in decreased expression of MTTP mRNA (PMID 20938992)
- [the compound deficiency co-treated with Choline deficiency] results in decreased expression of MTTP mRNA (PMID 28973532)
- [the compound deficiency co-treated with Choline deficiency co-treated with Folic Acid deficiency] results in increased expression of MUC1 mRNA (PMID 20938992)
- [the compound deficiency co-treated with Choline deficiency co-treated with Folic Acid deficiency] results in increased expression of MUC13 mRNA (PMID 20938992)
- [the compound deficiency co-treated with Choline deficiency co-treated with Folic Acid deficiency] results in increased expression of MUC4 mRNA (PMID 20938992)
- [the compound deficiency co-treated with Choline deficiency co-treated with Folic Acid deficiency] results in increased expression of MUSTN1 mRNA (PMID 20938992)
- [the compound deficiency co-treated with Choline deficiency] results in increased expression of MUTYH mRNA (PMID 25690533)
- [the compound deficiency co-treated with Choline deficiency co-treated with Folic Acid deficiency] results in decreased methylation of MXI1 gene (PMID 20938992)
- [the compound deficiency co-treated with Choline deficiency co-treated with Folic Acid deficiency] results in decreased methylation of MXRA7 gene (PMID 20938992)
- [the compound deficiency co-treated with Choline deficiency co-treated with Folic Acid deficiency] results in decreased methylation of MXRA8 gene (PMID 20938992)
- [the compound deficiency co-treated with Choline deficiency co-treated with Folic Acid deficiency] results in increased expression of MYC mRNA (PMID 20938992)
- the compound inhibits the reaction [[Dichloroacetic Acid results in decreased methylation of MYC promoter] which results in increased expression of MYC mRNA] (PMID 10774822, 10774822)
- the compound inhibits the reaction [Dichloroacetic Acid results in increased expression of MYC protein] (PMID 10774822)
- the compound inhibits the reaction [[Trichloroacetic Acid results in decreased methylation of MYC promoter] which results in increased expression of MYC mRNA] (PMID 10774822, 10774822)
- the compound inhibits the reaction [Trichloroacetic Acid results in increased expression of MYC protein] (PMID 10774822)
- the compound inhibits the reaction [[Trichloroethylene results in decreased methylation of MYC promoter] which results in increased expression of MYC mRNA] (PMID 10774822, 10774822)
- the compound inhibits the reaction [Trichloroethylene results in increased expression of MYC protein] (PMID 10774822)
- [the compound deficiency co-treated with Choline deficiency co-treated with Folic Acid deficiency] results in increased expression of MYCBPAP mRNA (PMID 20938992)
- [the compound co-treated with Choline co-treated with Folic Acid co-treated with Betaine co-treated with Vitamin B 12 co-treated with Zinc] results in decreased expression of MYCL mRNA (PMID 33549593)
- [the compound deficiency co-treated with Choline deficiency co-treated with Folic Acid deficiency] results in increased methylation of MYCL gene (PMID 20938992)
- [the compound deficiency co-treated with Choline deficiency co-treated with Folic Acid deficiency] results in decreased expression of MYCN mRNA (PMID 20938992)
- [the compound deficiency co-treated with Choline deficiency co-treated with Folic Acid deficiency] results in decreased methylation of MYCN gene (PMID 20938992)
- [the compound deficiency co-treated with Choline deficiency co-treated with Folic Acid deficiency] results in increased methylation of MYH10 gene (PMID 20938992)
- [the compound deficiency co-treated with Choline deficiency co-treated with Folic Acid deficiency] results in decreased methylation of MYH9 gene (PMID 20938992)
- [the compound deficiency co-treated with Choline deficiency co-treated with Folic Acid deficiency] results in increased expression of MYL9 mRNA (PMID 20938992)
- [the compound deficiency co-treated with Choline deficiency co-treated with Folic Acid deficiency] results in decreased methylation of MYNN gene (PMID 20938992)
- [the compound deficiency co-treated with Choline deficiency co-treated with Folic Acid deficiency] results in increased expression of MYO15B mRNA (PMID 20938992)
- [the compound deficiency co-treated with Choline deficiency co-treated with Folic Acid deficiency] results in increased expression of MYO18B mRNA (PMID 20938992)
- [the compound deficiency co-treated with Choline deficiency co-treated with Folic Acid deficiency] results in decreased expression of MYO1B mRNA (PMID 20938992)
- [the compound deficiency co-treated with Choline deficiency co-treated with Folic Acid deficiency] results in decreased methylation of and results in increased expression of MYO1C (PMID 20938992)
- [the compound deficiency co-treated with Choline deficiency co-treated with Folic Acid deficiency] results in decreased methylation of MYO1C gene (PMID 20938992)
- [the compound deficiency co-treated with Choline deficiency co-treated with Folic Acid deficiency] results in increased expression of MYO1C mRNA (PMID 20938992)
- [the compound deficiency co-treated with Choline deficiency co-treated with Folic Acid deficiency] results in increased expression of MYO1F mRNA (PMID 20938992)
- [the compound deficiency co-treated with Choline deficiency co-treated with Folic Acid deficiency] results in increased expression of MYO5A mRNA (PMID 20938992)
- [the compound deficiency co-treated with Choline deficiency co-treated with Folic Acid deficiency] results in decreased expression of MYO6 mRNA (PMID 20938992)
- [the compound deficiency co-treated with Choline deficiency co-treated with Folic Acid deficiency] results in increased expression of MYOF mRNA (PMID 20938992)
- [the compound deficiency co-treated with Choline deficiency co-treated with Folic Acid deficiency] results in increased expression of MYOM1 mRNA (PMID 20938992)
- [the compound deficiency co-treated with Choline deficiency co-treated with Folic Acid deficiency] results in decreased methylation of MYOZ1 gene (PMID 20938992)
- [the compound deficiency co-treated with Choline deficiency co-treated with Folic Acid deficiency] results in decreased methylation of MZF1 gene (PMID 20938992)
- [the compound deficiency co-treated with Choline deficiency co-treated with Folic Acid deficiency] results in increased methylation of N4BP2L1 gene (PMID 20938992)
- [the compound deficiency co-treated with Choline deficiency co-treated with Folic Acid deficiency] results in increased methylation of NAB1 gene (PMID 20938992)
- [the compound deficiency co-treated with Choline deficiency co-treated with Folic Acid deficiency] results in decreased methylation of NACC2 gene (PMID 20938992)
- [the compound deficiency co-treated with Choline deficiency co-treated with Folic Acid deficiency] results in decreased methylation of NAE1 gene (PMID 20938992)
- [the compound deficiency co-treated with Choline deficiency co-treated with Folic Acid deficiency] results in increased expression of NAIP2 mRNA (PMID 20938992)
- [the compound deficiency co-treated with Choline deficiency co-treated with Folic Acid deficiency] results in increased methylation of NANP gene (PMID 20938992)
- [the compound deficiency co-treated with Choline deficiency co-treated with Folic Acid deficiency] results in increased methylation of NANS gene (PMID 20938992)
- [the compound deficiency co-treated with Choline deficiency co-treated with Folic Acid deficiency] results in decreased methylation of NAP1L1 gene (PMID 20938992)
- [the compound deficiency co-treated with Choline deficiency co-treated with Folic Acid deficiency] results in increased methylation of NAPA gene (PMID 20938992)
- [the compound deficiency co-treated with Choline deficiency co-treated with Folic Acid deficiency] results in increased expression of NAPSA mRNA (PMID 20938992)
- [the compound deficiency co-treated with Choline deficiency co-treated with Folic Acid deficiency] results in decreased expression of NARF mRNA (PMID 20938992)
- [the compound deficiency co-treated with Choline deficiency co-treated with Folic Acid deficiency] results in decreased expression of NARS2 mRNA (PMID 20938992)
- [the compound deficiency co-treated with Choline deficiency co-treated with Folic Acid deficiency] results in increased methylation of NAT5 gene (PMID 20938992)
- [the compound deficiency co-treated with Choline deficiency co-treated with Folic Acid deficiency] results in increased expression of NAT8 mRNA (PMID 20938992)
- [the compound deficiency co-treated with Choline deficiency co-treated with Folic Acid deficiency] results in decreased expression of NAT8F2 mRNA (PMID 20938992)
- [the compound deficiency co-treated with Choline deficiency co-treated with Folic Acid deficiency] results in decreased methylation of NAT8L gene (PMID 20938992)
- [the compound deficiency co-treated with Choline deficiency co-treated with Folic Acid deficiency] results in increased methylation of NBL1 gene (PMID 20938992)
- [the compound deficiency co-treated with Choline deficiency co-treated with Folic Acid deficiency] results in decreased methylation of and results in increased expression of NCAM1 (PMID 20938992)
- [the compound deficiency co-treated with Choline deficiency co-treated with Folic Acid deficiency] results in decreased methylation of NCAM1 gene (PMID 20938992)
- [the compound deficiency co-treated with Choline deficiency co-treated with Folic Acid deficiency] results in increased expression of NCAM1 mRNA (PMID 20938992)
- [the compound deficiency co-treated with Choline deficiency co-treated with Folic Acid deficiency] results in increased expression of NCAPG2 mRNA (PMID 20938992)
- [the compound deficiency co-treated with Choline deficiency co-treated with Folic Acid deficiency] results in increased expression of NCAPH mRNA (PMID 20938992)
- [the compound deficiency co-treated with Choline deficiency co-treated with Folic Acid deficiency] results in increased expression of NCF1 mRNA (PMID 20938992)
- [the compound deficiency co-treated with Choline deficiency co-treated with Folic Acid deficiency] results in increased expression of NCF2 mRNA (PMID 20938992)
- [the compound deficiency co-treated with Choline deficiency co-treated with Folic Acid deficiency] results in increased expression of NCF4 mRNA (PMID 20938992)
- [the compound deficiency co-treated with Choline deficiency co-treated with Folic Acid deficiency] results in increased expression of NCKAP1L mRNA (PMID 20938992)
- [the compound deficiency co-treated with Choline deficiency co-treated with Folic Acid deficiency] results in decreased methylation of NCL gene (PMID 20938992)
- [the compound deficiency co-treated with Choline deficiency co-treated with Folic Acid deficiency] results in increased methylation of NCOA4 gene (PMID 20938992)
- [the compound deficiency co-treated with Choline deficiency co-treated with Folic Acid deficiency] results in decreased methylation of NCOA5 gene (PMID 20938992)
- [the compound deficiency co-treated with Choline deficiency co-treated with Folic Acid deficiency] results in increased expression of NCOA7 mRNA (PMID 20938992)
- [the compound deficiency co-treated with Choline deficiency co-treated with Folic Acid deficiency] results in decreased expression of NCOR1 mRNA (PMID 20938992)
- [the compound deficiency co-treated with Choline deficiency co-treated with Folic Acid deficiency] results in increased methylation of NCOR1 gene (PMID 20938992)

Compound: Methionine (MeSH D008715)
